MNXR108821: S-(4-bromophenyl)-L-cysteine:2-oxoglutarate aminotransferase

Reaction: 2-oxoglutarate (MNXM1368744) + S-(4-bromophenyl)-L-cysteine (MNXM4812) = 3-((4-bromophenyl)sulfanyl)-2-oxopropanoate (MNXM4182) + L-glutamate (MNXM741173)
Mass and charge balanced.
Compounds:
- 2-oxoglutarate (MNXM1368744; chebi:16810), C5H4O5, charge -2, SMILES O=C([O-])CCC(=O)C(=O)[O-]
- S-(4-bromophenyl)-L-cysteine (MNXM4812; chebi:58257), C9H10BrNO2S, charge 0, SMILES [NH3+][C@@H](CSC1=CC=C(Br)C=C1)C(=O)[O-]
- 3-((4-bromophenyl)sulfanyl)-2-oxopropanoate (MNXM4182; chebi:17468), C9H6BrO3S, charge -1, SMILES O=C([O-])C(=O)CSC1=CC=C(Br)C=C1
- L-glutamate (MNXM741173; chebi:29985), C5H8NO4, charge -1, SMILES [NH3+][C@@H](CCC(=O)[O-])C(=O)[O-]
EC numbers: 2.6.1.75 (cysteine-conjugate transaminase)

The same reaction in each source database:
- KEGG R04338 (S-(4-bromophenyl)-L-cysteine:2-oxoglutarate aminotransferase): S-(4-Bromophenyl)-L-cysteine + 2-Oxoglutarate <=> 3-[(4-Bromophenyl)sulfanyl]-2-oxopropanoate + L-Glutamate
- MetaCyc CYSTEINE-CONJUGATE-TRANSAMINASE-RXN: 2-oxoglutarate + S-(4-bromophenyl)-L-cysteine <=> L-glutamate + 3-[(4-bromophenyl)sulfanyl]-2-oxopropanoate
- Rhea 13485: S-(4-bromophenyl)-L-cysteine + 2-oxoglutarate = 3-((4-bromophenyl)sulfanyl)-2-oxopropanoate + L-glutamate
- ModelSEED rxn03013 (S-(4-Bromophenyl)-L-cysteine:2-oxoglutarate aminotransferase; R04338; S-(4-bromophenyl)-L-cysteine:2-oxoglutarate aminotransferase; cysteine conjugate aminotransferase; cysteine-conjugate alpha-ketoglutarate transaminase (CAT-1); cysteine-conjugate transaminase): 2-Oxoglutarate + S-(4-Bromophenyl)-L-cysteine = L-Glutamate + S-(4-Bromophenyl)-mercaptopyruvate
